Reaction: Acetyl-CoA + Gentamicin C <-> Coenzyme A + N3'-Acetylgentamicin C (SABIO-RK)
KEGG Reaction: R03767